A lipid-related gene of Danio rerio (LIPID MAPS Proteome Database).

Function: Phosphoinositides-binding protein that induces the formation of planar or gently curved membrane structures. {ECO:0000250}.
Similarity: Contains 1 IMD (IRSp53/MIM homology) domain. {ECO:0000255 PROSITE-ProRule:PRU00668}.
Similarity: Contains 1 SH3 domain. {ECO:0000255 PROSITE- ProRule:PRU00192}.
Subcellular Location: Cell membrane {ECO:0000250}; Peripheral membrane protein {ECO:0000250}.
GO function: lipid binding (IEA)
GO process: filopodium assembly (IEA); regulation of actin cytoskeleton organization (IEA); signal transduction (IEA)
GO component: plasma membrane (IEA)
Domains: I-BAR domain containing protein IRSp53/IRTKS/Pinkbar; IMD/I-BAR domain; SH3_domain

Name of this entry: baiap2l2b, BAI1-associated protein 2-like 2b (Danio rerio).